A glycan

## Properties
Mass: 1471.2
Composition: (Gal)3 (GalA)3 (LRha)3

Name of this glycan: (Gal)3 (GalA)3 (LRha)3
KEGG glycan G05053

## Cross-references
CCSD
GlyTouCan: G15032XQ
JCGGDB: JCGG-STR027734
